Fatty acid biosynthesis in Paramagnetospirillum magneticum (strain ATCC 700264 / AMB-1) (Magnetospirillum magneticum)

Class: Lipid metabolism

Member: Acyl carrier protein, gene acpP (amb2107), UniProt Q2W5G4
  Location: Cytoplasm
  Function: Carrier of the growing fatty acid chain in fatty acid biosynthesis.
  Evidence for the pathway: by sequence model
Member: Beta-ketoacyl-[acyl-carrier-protein] synthase III, gene fabH (amb2354), UniProt Q2W4R7, EC 2.3.1.180
  malonyl-[ACP] + acetyl-CoA + H(+) = 3-oxobutanoyl-[ACP] + CO2 + CoA [RHEA:12080]
  Location: Cytoplasm
  Evidence for the pathway: by sequence model
